# yhfI to yhfK operon

Organism: Bacillus subtilis 168
Source: SubtiWiki

Genes in order:
1. yhfI (BSU_10240): phosphodiesterase
2. lplJ (BSU_10250): Lipoate:protein ligase
3. yhfK (BSU_10260): ene reductase
